Left side:
- a cytidine in mRNA: GENERIC:15145; reactive part CMP residue (CHEBI:82748)
- acetyl-CoA [acetyl-CoA(4−)]: CHEBI:57288; formula C23H34N7O17P3S, charge -4; SMILES CC(=O)SCCNC(=O)CCNC(=O)[C@H](O)C(C)(C)COP(=O)([O-])OP(=O)([O-])OC[C@H]1O[C@@H](n2cnc3c(N)ncnc32)[C@H](O)[C@@H]1OP(=O)([O-])[O-]
- ATP [ATP(4−)]: CHEBI:30616; formula C10H12N5O13P3, charge -4; SMILES Nc1ncnc2c1ncn2[C@@H]1O[C@H](COP(=O)([O-])OP(=O)([O-])OP(=O)([O-])[O-])[C@@H](O)[C@H]1O
- H2O [water]: CHEBI:15377; formula H2O, charge 0; SMILES O
Right side:
- an N(4)-acetylcytidine in mRNA: GENERIC:15146; reactive part N(4)-acetylcytidine 5'-phosphate residue (CHEBI:74900)
- ADP [ADP(3−)]: CHEBI:456216; formula C10H12N5O10P2, charge -3; SMILES Nc1ncnc2c1ncn2[C@@H]1O[C@H](COP(=O)([O-])OP(=O)([O-])[O-])[C@@H](O)[C@H]1O
- phosphate [hydrogenphosphate]: CHEBI:43474; formula HO4P, charge -2; SMILES O=P([O-])([O-])O
- CoA [coenzyme A(4−)]: CHEBI:57287; formula C21H32N7O16P3S, charge -4; SMILES CC(C)(COP(=O)([O-])OP(=O)([O-])OC[C@H]1O[C@@H](n2cnc3c(N)ncnc32)[C@H](O)[C@@H]1OP(=O)([O-])[O-])[C@@H](O)C(=O)NCCC(=O)NCCS
- H(+) [hydron]: CHEBI:15378; formula H, charge 1; SMILES [H+]
Reaction SMILES (left to right): *O[C@H]1[C@@H](O)[C@H](N2C=CC(N)=NC2=O)O[C@@H]1COP(*)(=O)[O-].CC(=O)SCCNC(=O)CCNC(=O)[C@H](O)C(C)(C)COP(=O)([O-])OP(=O)([O-])OC[C@H]1O[C@@H](N2C=NC3=C2N=CN=C3N)[C@H](O)[C@@H]1OP(=O)([O-])[O-].NC1=NC=NC2=C1N=CN2[C@@H]1O[C@H](COP(=O)([O-])OP(=O)([O-])OP(=O)([O-])[O-])[C@@H](O)[C@H]1O.[H]O[H]>>*O[C@H]1[C@@H](O)[C@H](N2C=CC(NC(C)=O)=NC2=O)O[C@@H]1COP(*)(=O)[O-].NC1=NC=NC2=C1N=CN2[C@@H]1O[C@H](COP(=O)([O-])OP(=O)([O-])[O-])[C@@H](O)[C@H]1O.O=P([O-])([O-])O.CC(C)(COP(=O)([O-])OP(=O)([O-])OC[C@H]1O[C@@H](N2C=NC3=C2N=CN=C3N)[C@H](O)[C@@H]1OP(=O)([O-])[O-])[C@@H](O)C(=O)NCCC(=O)NCCS.[H+]
Status: approved, chemically balanced.

Enzymes curated in Swiss-Prot (8 proteins, 7 organisms):
- Homo sapiens (Human): NAT10, RNA cytidine acetyltransferase (Q9H0A0; physiological direction left-to-right; experimental; PMID:30449621, PMID:35679869)
- Thermococcus kodakarensis (strain ATCC BAA-918 / JCM 12380 / KOD1) (Pyrococcus kodakaraensis (strain KOD1)): tmcA, tRNA(Met) cytidine acetyltransferase TmcA (Q5JHC6; experimental; PMID:32555463)
- Mus musculus (Mouse): Nat10, RNA cytidine acetyltransferase (Q8K224; by similarity)
- Pyrococcus abyssi (strain GE5 / Orsay): tmcA, tRNA(Met) cytidine acetyltransferase TmcA (Q9UZ78; by sequence model)
- Pyrococcus furiosus (strain ATCC 43587 / DSM 3638 / JCM 8422 / Vc1): tmcA, tRNA(Met) cytidine acetyltransferase TmcA (Q8U3G4; curator inference; PMID:32555463)
- Saccharolobus solfataricus (strain ATCC 35092 / DSM 1617 / JCM 11322 / P2) (Sulfolobus solfataricus): tmcA2, tRNA(Met) cytidine acetyltransferase TmcA 2 (Q97U12; curator inference; PMID:32555463); tmcA1, tRNA(Met) cytidine acetyltransferase TmcA 1 (Q980C5; curator inference; PMID:32555463)
- Thermococcus sp. (strain AM4): tmcA, tRNA(Met) cytidine acetyltransferase TmcA (B7R4L8; curator inference; PMID:32555463)

Literature: PMID:30449621

These participants make up RHEA:58480: a cytidine in mRNA + acetyl-CoA + ATP + H2O = an N(4)-acetylcytidine in mRNA + ADP + phosphate + CoA + H(+)
Gene Ontology function: GO:0106162 mRNA cytidine N-acetyltransferase activity
Specific form of: a cytidine in RNA + acetyl-CoA + ATP + H2O = an N(4)-acetylcytidine in RNA + ADP + phosphate + CoA + H(+) (RHEA:82211)
